Collagen type I trimer
Organism: Canis lupus familiaris
Complex Portal accession: CPX-3103
Also called: Type I collagen
Assembly: Heterotrimer

Form the fibrils of tendon, ligaments and bones, also present in skin. In bones the fibrils are mineralized with calcium hydroxyapatite.

Properties: Triple-helices consisting of about 1000 amino acids per chain forming a coiled coil structure. Each polypeptide forms a left-handed helix in which every third residue, glycine, comes into the center of the superhelix. Propeptides (telopeptides) at both ends of the molecular precursor undergo highly complex fibrillogenesis.

Gene Ontology: extracellular matrix structural constituent (GO:0005201); collagen type I trimer (GO:0005584); collagen fibril organization (GO:0030199)

Components:
1. COL1A2 (Collagen alpha-2(I) chain, UniProt O46392), 1 copy
2. COL1A1 (Collagen alpha-1(I) chain, UniProt Q9XSJ7), 2 copies

Evidence: biological system reconstruction evidence based on inference from background scientific knowledge used in manual assertion (ECO:0005547)
References: PMID 1916105, PMID 17876790, PMID 29853175